UMP biosynthesis via salvage pathway in Roseiflexus castenholzii (strain DSM 13941 / HLO8)

Class: Pyrimidine metabolism

Sub-pathway: UMP from uracil
Step 1 of 1: Uracil phosphoribosyltransferase, gene upp (Rcas_4070), UniProt A7NRA6, EC 2.4.2.9
  UMP + diphosphate = 5-phospho-alpha-D-ribose 1-diphosphate + uracil [RHEA:13017]
  Cofactors: Mg(2+)
  Regulation: Allosterically activated by GTP.
  Function: Catalyzes the conversion of uracil and 5-phospho-alpha-D-ribose 1-diphosphate (PRPP) to UMP and diphosphate.
  Evidence for the pathway: by sequence model
